Organism: Homo sapiens

Steps, following the curated links (steps without a link are placed after those that make their inputs):

Step 1. TP53 binds ZNF385A gene
TP53 (p53) binds to at least one of the three putative p53 response elements in the promoter of the human ZNF385A (HZF) gene (Das et al. 2007). In the mouse Znf385a gene, the p53 response element is in the first intron and also binds Tp53 (Sugimoto et al. 2006).
p-S15,S20-TP53 Tetramer + ZNF385A Gene -> p-S15,S20-TP53 Tetramer:ZNF385A Gene
Location: nucleoplasm
Where:
  p-S15,S20-TP53 Tetramer = complex of 4 p-S15,S20-TP53
  p-S15,S20-TP53: with O-phospho-L-serine at 20, O-phospho-L-serine at 15
  p-S15,S20-TP53 Tetramer:ZNF385A Gene = complex of p-S15,S20-TP53 Tetramer, ZNF385A Gene
References, PMID: 16382142, 17719541
Follows, from another pathway: CHEK2 phosphorylates TP53; CHEK1 phosphorylates TP53; PLK3 phosphorylates TP53
Leads to: step 2

Step 2. TP53 stimulates ZNF385A transcription
Binding of TP53 (p53) to the p53 response element(s) in the promoter of the ZNF385A (HZF) gene stimulates ZNF385A transcription (Das et al. 2007). TP53-mediated induction of ZNF385A is conserved in mouse (Sugimoto et al. 2006, Das et al. 2007).
ZNF385A Gene -> ZNF385A
Location: nucleoplasm
Activated by: p-S15,S20-TP53 Tetramer:ZNF385A Gene (active unit: p-S15,S20-TP53 Tetramer)
References, PMID: 16382142, 17719541
Leads to: step 3

Step 3. TP53 binds ZNF385A
ZNF385A (HZF) forms a complex with TP53 (p53), interacting with the DNA binding domain of TP53. The complex of TP53 and ZNF385A associates with p53 response elements of cell cycle arrest genes, such as CDKN1A (p21) and stimulates their transcription. Under prolonged stress, ZNF385A undergoes ubiquitination and proteasome-mediated degradation, which coincides with expression of TP53-regulated pro-apoptotic genes (Das et al. 2007).
p-S15,S20-TP53 Tetramer + ZNF385A -> p-S15,S20-TP53 Tetramer:ZNF385A
Location: nucleoplasm
Where:
  p-S15,S20-TP53 Tetramer:ZNF385A = complex of p-S15,S20-TP53 Tetramer, ZNF385A
References, PMID: 17719541
Follows, from another pathway: CHEK2 phosphorylates TP53; CHEK1 phosphorylates TP53; PLK3 phosphorylates TP53
Leads on, in another pathway, to: TP53 in complex with ZNF385A binds the CDKN1A promoter

Step 4. PHF20 binds TP53 dimethylated on K370 and K382
PHF20 binds TP53 (p53) dimethylated at lysine residues K370 and K382 by unidentified protein lysine methyltransferase(s). PHF20 binding interferes with MDM2 binding to TP53, thus resulting in TP53 stabilization (Cui et al. 2012).
Me2-K370,K382-TP53 Tetramer + PHF20 -> PHF20:Me2-K370,K382-TP53 Tetramer
Location: nucleoplasm
Where:
  Me2-K370,K382-TP53 Tetramer = complex of 4 Me2K-370,382-TP53
  Me2K-370,382-TP53: with N6,N6-dimethyl-L-lysine at 370, N6,N6-dimethyl-L-lysine at 382
  PHF20:Me2-K370,K382-TP53 Tetramer = complex of Me2-K370,K382-TP53 Tetramer, PHF20
References, PMID: 22864287

Step 5. TP53 binds POU4F2
POU4F2 (BRN3B), similarly to POU4F1 (BRN3A), forms a complex with TP53 (p53). The interaction involves the POU domain of POU4F2 and the DNA binding domain of TP53. In contrast to POU4F1, binding of POU4F2 to TP53 enhances TP53-mediated transcriptional induction of pro-apoptotic targets such as BAX (Budhram-Mahadeo et al. 2006), NOXA and PUMA (Budhram-Mahadeo et al. 2014). The pro-apoptotic action of the complex of POU4F2 and TP53 may control the fate of cardiomyocytes in injured heart (Budhram-Mahadeo et al. 2014).
POU4F2 + p-S15,S20-TP53 Tetramer -> p-S15,S20-TP53 Tetramer:POU4F2
Location: nucleoplasm
Where:
  p-S15,S20-TP53 Tetramer:POU4F2 = complex of POU4F2, p-S15,S20-TP53 Tetramer
References, PMID: 25356872, 17145718
Follows, from another pathway: CHEK2 phosphorylates TP53; CHEK1 phosphorylates TP53; PLK3 phosphorylates TP53

Step 6. TP53 binds PPP1R13L
PPP1R13L encodes the inhibitory member of the ASPP family - iASPP. PPP1R13L binds TP53 (p53) and inhibits its pro-apoptotic transcriptional activity. PPP1R13L cooperates with RAS, adenovirus protein E1A and the human papillomavirus protein E7 in cell transformation (Bergamaschi et al. 2003, Wilson et al. 2014). The C-terminus of PPP1R13L consists of four ankyrin repeats and an SH3 domain that form a p53-binding site. PPP1R13L binds the DNA binding site of TP53 (Robinson et al. 2008). PPP1R13L also interacts with p53 family members TP63 (p63) and TP73 (p73) (Robinson et al. 2008) and inhibits their pro-apoptotic transcriptional activity (Cai et al. 2012).
PPP1R13L + p-S15,S20-TP53,TP63,TP73 -> (p-S15,S20-TP53,TP63,TP73):iASSP
Location: nucleoplasm
Where:
  p-S15,S20-TP53,TP63,TP73 = any of p-S15,S20-TP53 Tetramer, p63 tetramer, TP73 Tetramer
  p63 tetramer = complex of 4 TP63
  TP73 Tetramer = complex of 4 TP73
  (p-S15,S20-TP53,TP63,TP73):iASSP = complex of PPP1R13L, p-S15,S20-TP53,TP63,TP73
References, PMID: 12524540, 18275817, 22538442, 24714389
Follows, from another pathway: CHEK2 phosphorylates TP53; CHEK1 phosphorylates TP53; PLK3 phosphorylates TP53

Step 7. AKT phosphorylates PHF20
AKT phosphorylates PHF20 on serine residue S291 (Li et al. 2013). AKT-mediated PHF20 phosphorylation inhibits DNA damage-induced stabilitzation of TP53 protein (Li et al. 2013).
ATP + PHF20 -> ADP + p-S291-PHF20
Location: nucleoplasm
Catalyst: Active AKT, protein serine/threonine kinase activity (EC 2.7.11.-)
Where:
  p-S291-PHF20: with O-phospho-L-serine at 291
  Active AKT = any of p-T308,S473-AKT1, p-T309,S474-AKT2, p-T305,S472-AKT3
  p-T308,S473-AKT1: with O-phospho-L-threonine at 308, O-phospho-L-serine at 473
  p-T309,S474-AKT2: with O-phospho-L-threonine at 309, O-phospho-L-serine at 474
  p-T305,S472-AKT3: with O-phospho-L-threonine at 305, O-phospho-L-serine at 472
References, PMID: 22975685
Follows, from another pathway: PDPK1 phosphorylates AKT at T308

Step 8. BANP binds TP53
BANP (SMAR1) binds TP53 (p53) and is implicated in both positive (Kaul et al. 2003) and negative regulation of TP53 transcriptional activity (Pavithra et al. 2009, Sinha et al. 2010).
BANP + TP53 Tetramer -> TP53:BANP
Location: nucleoplasm
Where:
  TP53 Tetramer = complex of 4 TP53
  TP53:BANP = complex of BANP, TP53 Tetramer
References, PMID: 19303885, 20075864, 12494467
Follows, from another pathway: TP53 forms homotetramers

Step 9. TP53 binds POU4F1
TP53 (p53) forms a complex with a transcription factor POU4F1 (BRN3A). This interaction involves the POU domain of POU4F1. Binding of TP53 to POU4F1 modulates the transcriptional activity of both proteins, but the exact mechanism has not been elucidated. TP53 inhibits POU4F1-mediated induction of BCL2 transcription (Budhram-Mahadeo et al. 1999). POU4F1 inhibits TP53-mediated induction of BAX and NOXA, but enhances TP53-mediated induction of CDKN1A (p21) (Budhram-Mahadeo et al. 2002, Hudson et al. 2005).
POU4F1 + p-S15,S20-TP53 Tetramer -> p-S15,S20-TP53 Tetramer:POU4F1
Location: nucleoplasm
Where:
  p-S15,S20-TP53 Tetramer:POU4F1 = complex of POU4F1, p-S15,S20-TP53 Tetramer
References, PMID: 12203124, 10329733, 15598651
Follows, from another pathway: CHEK2 phosphorylates TP53; CHEK1 phosphorylates TP53; PLK3 phosphorylates TP53

Step 10. p53 family members bind ASPP1 or ASPP2
TP53 (p53) forms a complex with PPP1R13B (ASPP1) or TP53BP2 (ASPP2). This interaction involves the DNA binding domain of TP53 and the C-terminus of ASSP proteins (Samuels-Lev et al. 2001, Patel et al. 2008). ASPP proteins can also form a complex with p53 family members TP63 (p63) and TP73 (p73) (Robinson et al. 2008, Patel et al. 2008). ASPP proteins enhance the binding of p53 family members to promoters of pro-apoptotic genes and promote their transcription, but do not affect the transcription of cell cycle regulators. ASPP proteins are frequently down-regulated in breast cancers that express wild-type TP53 (Samuels-Lev et al. 2001, Bergamaschi et al. 2004).
ASPP1,ASPP2 + p-S15,S20-TP53,TP63,TP73 -> (p-S15,S20-TP53,TP63,TP73):(ASPP1,ASPP2)
Location: nucleoplasm
Where:
  ASPP1,ASPP2 = any of PPP1R13B, TP53BP2
  (p-S15,S20-TP53,TP63,TP73):(ASPP1,ASPP2) = complex of ASPP1,ASPP2, p-S15,S20-TP53,TP63,TP73
References, PMID: 11684014, 14729977, 18275817, 18676979
Follows, from another pathway: CHEK2 phosphorylates TP53; CHEK1 phosphorylates TP53; PLK3 phosphorylates TP53
Leads on, in another pathway, to: TP53 family members bind the TP53I3 (PIG3) gene promoter; TP53 binds the BBC3 (PUMA) promoter; TP53 family members bind the BAX promoter; TP53 family members bind the FAS gene

Genes (14): AKT1, AKT2, AKT3, BANP, PHF20, POU4F1, POU4F2, PPP1R13B, PPP1R13L, TP53, TP53BP2, TP63, TP73, ZNF385A

Name of the pathway: Regulation of TP53 Activity through Association with Co-factors
Reactome R-HSA-6804759; GO: regulation of signal transduction by p53 class mediator (GO:1901796)

Parent pathway: Regulation of TP53 Activity

Association of TP53 (p53) with various transcriptional co-factors can promote, inhibit or provide specificity towards either transcription of cell cycle arrest genes or transcription of cell death genes. Binding of the zinc finger protein ZNF385A (HZF), which is a transcriptional target of TP53, stimulates transcription of cell cycle arrest genes, such as CDKN1A (Das et al. 2007). Binding of POU4F1 (BRN3A) to TP53 also stimulates transcription of cell cycle arrest genes while inhibiting transcription of pro-apoptotic genes (Budhram-Mahadeo et al. 1999, Hudson et al. 2005).
Binding of ASPP family proteins PPP1R13B (ASPP1) or TP53BP2 (ASPP2) to TP53 stimulates transcription of pro-apoptotic TP53 targets (Samuels-Lev et al. 2001, Bergamaschi et al. 2004). Binding of the ASPP family member PPP1R13L (iASSP) inhibits TP53-mediated activation of pro-apoptotic genes probably by interfering with binding of stimulatory ASPPs to TP53 (Bergamaschi et al. 2003). Transcription of pro-apoptotic genes is also stimulated by binding of TP53 to POU4F2 (BRN3B) (Budrham-Mahadeo et al. 2006, Budhram-Mahadeo et al. 2014) or to hCAS/CSE1L (Tanaka et al. 2007).
Binding of co-factors to TP53 can also affect protein stability. For example, PHF20 binds to TP53 dimethylated on lysine residues K370 and K382 by unidentified protein lysine methyltransferase(s) and interferes with MDM2 binding, resulting in prolonged TP53 half-life (Cui et al. 2012). Long noncoding RNAs can contribute to p53-dependent transcriptional responses (Huarte et al. 2010). For a general review on this topic, see Espinosa 2008, Beckerman and Prives 2010, Murray-Zmijewski et al. 2008, An et al. 2004 and Barsotti and Prives 2010.
References, PMID: 11684014, 12524540, 18278067, 14729977, 22864287, 20691894, 17719541, 18719709, 20679336, 25356872, 17719542, 15598651, 17145718, 20673990, 15186775, 10329733